Caption: A schematic representation of the FVBP pathway in MD. Glycolysis and the pentose phosphate (PP) pathways provide the initial carbon substrates (phosphoenolpyruvate and erythrose-4-phosphate, respectively) for the condensation to a benzene ringed structure through the shikimate pathway. The aromatic amino acid phenylalanine is generated by a succession of two plastid enzymes (CHORISMATE MUTASE, CM; AROGENATE DEHYDRATASE, ADT). PHENYLALANINE AMMONIA-LYASE (PAL) converts phenylalanine to t-cinnamic acid, or PAL can associate with CINNAMTE-4-HYDROXYLASE (C4H) ultimately to form p-coumaric acid. Floral volatile benzenoid/phenylpropanoid (FVBP) metabolic branch 1 emanates from phenylalanine with the PHENYLACETALDEHYDE SYNTHASE (PAAS) enzyme, branch 2 by way of t-cinnamic acid through ACYL-ACTIVATING ENZYME (AAE), and branch 3 from p-coumaric acid. All FVBP compounds are boxed with a black line. Enzymes also depicted: PHENYLACETALDEHYDE REDUCTASE (PAR), CONIFERYL ALCOHOL ACYLTRANSFERASE (CFAT), ISOEUGENOL SYNTHASE 1 (IGS1), EUGENOL SYNTHASE1 (EGS1), and 3-KETOACYL-COA THIOLASE (KAT1).
Paper: A peroxisomally localized acyl-activating enzyme is required for volatile benzenoid formation in a Petunia×hybrida cv. ‘Mitchell Diploid’ flower. Thomas A. Colquhoun, et al. J Exp Bot. 2012 Aug;63(13):4821-4833. PMC3428004, F1
Pathway figure: A schematic representation of the FVBP pathway in MD
